Automatic matches of the figure's words to Homo sapiens gene names (unchecked): FADS2, RAPSN, FADS1, MUSK

Caption: Oleic acid Pathway Summary. Metabolic fate of oleic acid (18:1n-9). Oleic acid is metabolized to 20:3n-9 via (a) Δ6-pathway (Δ6 desaturation (D6D) → elongation → Δ5 desaturation (D5D)) or (b) elongation/Δ8-pathway (elongation → Δ8 desaturation (D8D) → Δ5 desaturation (D5D)) to biosynthesize Mead acid (20:3n-9). (c) Elongation/Δ7-pathway (elongation → Δ7 desaturation (D7D)) to biosynthesize the novel 7,11-20:2.
Paper: The Role of Fatty Acid Desaturase (FADS) Genes in Oleic Acid Metabolism: FADS1 Δ7 desaturates 11-20:1 to 7,11-20:2. Hui Gyu Park, et al. Prostaglandins Leukot Essent Fatty Acids. ;128:21-25. PMC5806126, F1
Pathway figure: Oleic acid Pathway Summary
